ASB2
Organism: Homo sapiens
Identifier: Q96Q27
Protein name: Ankyrin repeat and SOCS box protein 2

Regulation collected from pathway and interaction resources:
- MAPK1 (Mitogen-activated protein kinase 1) activates ASB2 [PhosphoSite, SIGNOR; PMID 24044920]
- MAPK3 (Mitogen-activated protein kinase 3) activates ASB2 [PhosphoSite, SIGNOR; PMID 24044920]
- FOXP3 (Forkhead box protein P3) regulates transcription of ASB2 [HTRIdb; PMID 20554955]
- STAT6 (Signal transducer and activator of transcription 6) regulates transcription of ASB2 [PAZAR; PMID 21828071]
- hsa-miR-212-5p targets the mRNA of ASB2 [miRTarBase; PMID 33777926]
- hsa-miR-874-3p targets the mRNA of ASB2 [miRTarBase; PMID 33777926]
- Binding partners, no direction known: CUL5 [DOMINO, HINT, SPIKE; PMID 16325183, 33961781]; KMT2A [BioGRID, InnateDB; PMID 22174154]; RNF7 [DOMINO, SPIKE; PMID 16325183]; SMAD9 [HPRD, SPIKE; PMID 15231748, 16189514]

Intercellular roles and location: intracellular
NetPath pathways: Notch